Data on one enzyme class from the literature (BRENDA) (part 6 of 6)
Reaction: RH + H2O2 = ROH + H2O

Application:
- Agrocybe aegerita peroxygenase is a particularly potent biocatalyst that fills the gap between cytochrome P450s and common heme peroxidases; Cyclocybe aegerita [Peng 2010]
- analysis (use of enzyme for biosensor applications. The substrate spectrum overlaps with those of cytochrome P450s and plant peroxidases which are relevant in environmental analysis and drug monitoring. After immobilization at a chitosan-capped gold-nanoparticle modified glassy carbon electrode, enzyme displays a pair of redox peaks with a midpoint potential of -278.5 mV vs. AgCl/AgCl at 1 M KCl for the Fe2+/Fe3+ redox couple of the heme-thiolate-containing protein. The signal is generated by the reduction of electrode-active reaction products e.g., p-benzoquinone and p-quinoneimine with electroenzymatic recycling of the analyte); Marasmius rotula [Yarman 2012]

KM (mM):
- 0.107 H2O2 mutant S61A/L79I/A252L of isoform UPO-I, at pH 6.0 and 25°C; Candolleomyces aberdarensis [de Santos 2021]
- 0.143 2,2'-azino-bis(3-ethylbenzothiazoline-6-sulfonic acid) isoform UPO-II, at pH 7.0 and 25°C; Candolleomyces aberdarensis [de Santos 2021]
- 0.201 2,2'-azino-bis(3-ethylbenzothiazoline-6-sulfonic acid) mutant S61A/L79I/A252L of isoform UPO-I, at pH 6.0 and 25°C; Candolleomyces aberdarensis [de Santos 2021]
- 0.354 5-nitro-1,3-benzodioxole isoform UPO-II, at pH 7.0 and 25°C; Candolleomyces aberdarensis [de Santos 2021]
- 0.357 2,6-dimethoxyphenol mutant S61A/L79I/A252L of isoform UPO-I, at pH 6.0 and 25°C; Candolleomyces aberdarensis [de Santos 2021]
- 0.397 2,6-dimethoxyphenol isoform UPO-II, at pH 7.0 and 25°C; Candolleomyces aberdarensis [de Santos 2021]
- 0.411 H2O2 isoform UPO-II, at pH 7.0 and 25°C; Candolleomyces aberdarensis [de Santos 2021]
- 0.434 5-nitro-1,3-benzodioxole mutant S61A/L79I/A252L of isoform UPO-I, at pH 6.0 and 25°C; Candolleomyces aberdarensis [de Santos 2021]
- 1.277 veratryl alcohol mutant S61A/L79I/A252L of isoform UPO-I, at pH 6.0 and 25°C; Candolleomyces aberdarensis [de Santos 2021]
- 2.259 benzyl alcohol mutant S61A/L79I/A252L of isoform UPO-I, at pH 6.0 and 25°C; Candolleomyces aberdarensis [de Santos 2021]
- 4.006 veratryl alcohol isoform UPO-II, at pH 7.0 and 25°C; Candolleomyces aberdarensis [de Santos 2021]
- 6.675 benzyl alcohol isoform UPO-II, at pH 7.0 and 25°C; Candolleomyces aberdarensis [de Santos 2021]

Specific activity (µmol/min/mg):
- 205.9 isoform UPO-II, with veratryl alcohol as substrate, at pH 7.0 and 25°C; Candolleomyces aberdarensis [de Santos 2021]
- 82.9 isoform UPO-II, with veratryl alcohol as substrate, at pH 6.0 and 25°C; Candolleomyces aberdarensis [de Santos 2021]

Temperature Stability [°C]:
- 56 mutant S61A/L79I/A252L of isoform UPO-I retains 50% of its activity after 10 min incubation at 56°C; Candolleomyces aberdarensis [de Santos 2021]
- 61 isoform UPO-II retains 50% of its activity after 10 min incubation at 61°C; Candolleomyces aberdarensis [de Santos 2021]

kcat (1/s):
- 106 veratryl alcohol isoform UPO-II, at pH 7.0 and 25°C; Candolleomyces aberdarensis [de Santos 2021]
- 114 H2O2 isoform UPO-II, at pH 7.0 and 25°C; Candolleomyces aberdarensis [de Santos 2021]
- 117 2,2'-azino-bis(3-ethylbenzothiazoline-6-sulfonic acid) mutant S61A/L79I/A252L of isoform UPO-I, at pH 6.0 and 25°C; Candolleomyces aberdarensis [de Santos 2021]
- 2 8 veratryl alcohol mutant S61A/L79I/A252L of isoform UPO-I, at pH 6.0 and 25°C; Candolleomyces aberdarensis [de Santos 2021]
- 214 benzyl alcohol isoform UPO-II, at pH 7.0 and 25°C; Candolleomyces aberdarensis [de Santos 2021]
- 22 5-nitro-1,3-benzodioxole isoform UPO-II, at pH 7.0 and 25°C; Candolleomyces aberdarensis [de Santos 2021]
- 254 benzyl alcohol mutant S61A/L79I/A252L of isoform UPO-I, at pH 6.0 and 25°C; Candolleomyces aberdarensis [de Santos 2021]
- 27 2,6-dimethoxyphenol mutant S61A/L79I/A252L of isoform UPO-I, at pH 6.0 and 25°C; Candolleomyces aberdarensis [de Santos 2021]
- 29 5-nitro-1,3-benzodioxole mutant S61A/L79I/A252L of isoform UPO-I, at pH 6.0 and 25°C; Candolleomyces aberdarensis [de Santos 2021]
- 33 H2O2 mutant S61A/L79I/A252L of isoform UPO-I, at pH 6.0 and 25°C; Candolleomyces aberdarensis [de Santos 2021]
- 87 2,6-dimethoxyphenol isoform UPO-II, at pH 7.0 and 25°C; Candolleomyces aberdarensis [de Santos 2021]
- 97 2,2'-azino-bis(3-ethylbenzothiazoline-6-sulfonic acid) isoform UPO-II, at pH 7.0 and 25°C; Candolleomyces aberdarensis [de Santos 2021]

pH Optimum:
- 5 isoform UPO-II; Candolleomyces aberdarensis [de Santos 2021]
- 6 mutant S61A/L79I/A252L of isoform UPO-I; Candolleomyces aberdarensis [de Santos 2021]

pH Range:
- 3 9 mutant S61A/L79I/A252L of isoform UPO-I retains over 40% of its relative activity in the pH range from 3.0 to 9.0; Candolleomyces aberdarensis [de Santos 2021]
- 4 7 isoform UPO-II retains over 40% of its relative activity in the pH range from 4.0 to 7.0; Candolleomyces aberdarensis [de Santos 2021]

kcat/KM (1/mM/s):
- 112 benzyl alcohol mutant S61A/L79I/A252L of isoform UPO-I, at pH 6.0 and 25°C; Candolleomyces aberdarensis [de Santos 2021]
- 219 2,6-dimethoxyphenol isoform UPO-II, at pH 7.0 and 25°C; Candolleomyces aberdarensis [de Santos 2021]
- 22 veratryl alcohol mutant S61A/L79I/A252L of isoform UPO-I, at pH 6.0 and 25°C; Candolleomyces aberdarensis [de Santos 2021]
- 26 veratryl alcohol isoform UPO-II, at pH 7.0 and 25°C; Candolleomyces aberdarensis [de Santos 2021]
- 277 H2O2 isoform UPO-II, at pH 7.0 and 25°C; Candolleomyces aberdarensis [de Santos 2021]
- 308 H2O2 mutant S61A/L79I/A252L of isoform UPO-I, at pH 6.0 and 25°C; Candolleomyces aberdarensis [de Santos 2021]
- 32 benzyl alcohol isoform UPO-II, at pH 7.0 and 25°C; Candolleomyces aberdarensis [de Santos 2021]
- 582 2,2'-azino-bis(3-ethylbenzothiazoline-6-sulfonic acid) mutant S61A/L79I/A252L of isoform UPO-I, at pH 6.0 and 25°C; Candolleomyces aberdarensis [de Santos 2021]
- 62 5-nitro-1,3-benzodioxole isoform UPO-II, at pH 7.0 and 25°C; Candolleomyces aberdarensis [de Santos 2021]
- 67 5-nitro-1,3-benzodioxole mutant S61A/L79I/A252L of isoform UPO-I, at pH 6.0 and 25°C; Candolleomyces aberdarensis [de Santos 2021]
- 679 2,2'-azino-bis(3-ethylbenzothiazoline-6-sulfonic acid) isoform UPO-II, at pH 7.0 and 25°C; Candolleomyces aberdarensis [de Santos 2021]
- 76 2,6-dimethoxyphenol mutant S61A/L79I/A252L of isoform UPO-I, at pH 6.0 and 25°C; Candolleomyces aberdarensis [de Santos 2021]

Enzyme: EC 1.11.2.1: unspecific peroxygenase.
Names used:
- 45 kDa peroxygenase/peroxidase; Cyclocybe aegerita [Piontek 2010]
- Agrocybe aegerita peroxidase; Cyclocybe aegerita [Hofrichter 2006]
- Agrocybe aegerita peroxidase (P II, main isoform of Agrocybe aegerita peroxidase); Cyclocybe aegerita [Kluge 2007]
- Agrocybe aegerita peroxidase/peroxygenase (P II, main isoform); Cyclocybe aegerita [Kluge 2009]
- Agrocybe aegerita peroxygenase; Cyclocybe aegerita [Peng 2010]
- APO; Cyclocybe aegerita, Coprinellus radians, Marasmius rotula [Piontek 2010, Pecyna 2009, Kinne 2010, Aranda 2010, Karich 2013, Molina-Espeja 2014, Wang 2015, Faiza 2019]
- aromatic peroxygenase; Cyclocybe aegerita, Coprinellus radians, Marasmius rotula [Piontek 2010, Kluge 2009, Pecyna 2009, Kinne 2010, Aranda 2010, Ullrich 2009, Ullrich 2008, Kinne 2009, Molina-Espeja 2014, Molina-Espeja 2016, Molina-Espeja 2015, Wang 2015, Faiza 2019]
- extracellular peroxygenase; Cyclocybe aegerita, Coprinellus radians [Aranda 2009]
- haloperoxidase; Cyclocybe aegerita [Ullrich 2005, Ullrich 2008]
- haloperoxidase-peroxygenase; Coprinellus radians, Cyclocybe aegerita [Anh 2007, Kluge 2007, Ullrich 2008]
- heme-thiolate peroxygenase; Cyclocybe aegerita [Wang 2015]
- P450st; Sulfurisphaera tokodaii [Hayakawa 2014a, Hayakawa 2014b]
- PaDa-I; Cyclocybe aegerita [Mireles 2021]
- PII; Cyclocybe aegerita [Piontek 2010]
- unspecific heme peroxygenase; Cyclocybe aegerita [Carro 2015]
- UPO; Cyclocybe aegerita, Coprinellus radians, Marasmius rotula, Chaetomium globosum, Coprinopsis cinerea, Hypoxylon sp. EC38, Thermothelomyces thermophilus, Achaetomiella virescens, Daldinia caldariorum, Humicola insolens, Leptoxyphium fumago, Galerina marginata, Candolleomyces aberdarensis, Coprinopsis verticillata, Marasmius wettsteinii [Kluge 2013, Poraj-Kobielska 2015, Kiebist 2015, Kiebist 2017, Hofrichter 2014, Molina-Espeja 2015, Carro 2015, Peter 2014, Karich 2016, Mate 2017, Rotilio 2021, Knorrscheidt 2021a, Gonzalez-Benjumea 2021, Linde 2020, Martin-Diaz 2021, Bormann 2021, Faiza 2019, Knorrscheidt 2021b, Aranda 2018a, Aranda 2019, Ullrich 2021, Aranda 2018b, Puellmann 2021, Kinner 2021, Lan 2021]
- UPO; further papers [Babot 2020, Mireles 2021, Ullrich 2018, Jacob 2021]
- UPO-I isoform; Candolleomyces aberdarensis [de Santos 2021]
- UPO-II isoform; Candolleomyces aberdarensis [de Santos 2021]
- UPO1; Cyclocybe aegerita [Molina-Espeja 2014, Molina-Espeja 2016]

References:
[Hofrichter 2006] Hofrichter, M.; Ullrich, R. Heme-thiolate haloperoxidases: versatile biocatalysts with biotechnological and environmental significance (2006), Appl. Microbiol. Biotechnol., 71, 276-288.
[Piontek 2010] Piontek, K.; Ullrich, R.; Liers, C.; Diederichs, K.; Plattner, D.A.; Hofrichter, M. Crystallization of a 45 kDa peroxygenase/peroxidase from the mushroom Agrocybe aegerita and structure determination by SAD utilizing only the haem iron (2010), Acta Crystallogr. Sect. F, 66, 693-698.
[Anh 2007] Anh, D.H.; Ullrich, R.; Benndorf, D.; Svatos, A.; Muck, A.; Hofrichter, M. The coprophilous mushroom Coprinus radians secretes a haloperoxidase that catalyzes aromatic peroxygenation (2007), Appl. Environ. Microbiol., 73, 5477-5485.
[Kluge 2007] Kluge, M.G.; Ullrich, R.; Scheibner, K.; Hofrichter, M. Spectrophotometric assay for detection of aromatic hydroxylation catalyzed by fungal haloperoxidase-peroxygenase (2007), Appl. Microbiol. Biotechnol., 75, 1473-1478.
[Kluge 2009] Kluge, M.; Ullrich, R.; Dolge, C.; Scheibner, K.; Hofrichter, M. Hydroxylation of naphthalene by aromatic peroxygenase from Agrocybe aegerita proceeds via oxygen transfer from H2O2 and intermediary epoxidation (2009), Appl. Microbiol. Biotechnol., 81, 1071-1076.
[Aranda 2009] Aranda, E.; Kinne, M.; Kluge, M.; Ullrich, R.; Hofrichter, M. Conversion of dibenzothiophene by the mushrooms Agrocybe aegerita and Coprinellus radians and their extracellular peroxygenases (2009), Appl. Microbiol. Biotechnol., 82, 1057-1066.
[Pecyna 2009] Pecyna, M.J.; Ullrich, R.; Bittner, B.; Clemens, A.; Scheibner, K.; Schubert, R.; Hofrichter, M. Molecular characterization of aromatic peroxygenase from Agrocybe aegerita (2009), Appl. Microbiol. Biotechnol., 84, 885-897.
[Kinne 2010] Kinne, M.; Zeisig, C.; Ullrich, R.; Kayser, G.; Hammel, K.E.; Hofrichter, M. Stepwise oxygenations of toluene and 4-nitrotoluene by a fungal peroxygenase (2010), Biochem. Biophys. Res. Commun., 397, 18-21.
[Aranda 2010] Aranda, E.; Ullrich, R.; Hofrichter, M. Conversion of polycyclic aromatic hydrocarbons, methyl naphthalenes and dibenzofuran by two fungal peroxygenases (2010), Biodegradation, 21, 267-281.
[Ullrich 2009] Ullrich, R.; Liers, C.; Schimpke, S.; Hofrichter, M. Purification of homogeneous forms of fungal peroxygenase (2009), Biotechnol. J., 4, 1619-1626.
[Peng 2010] Peng, L.; Wollenberger, U.; Hofrichter, M.; Ullrich, R.; Scheibner, K.; Scheller, F.W. Bioelectrocatalytic properties of Agrocybe aegerita peroxygenase (2010), Electrochim. Acta, 55, 7809-7813.
[Ullrich 2005] Ullrich, R.; Hofrichter, M. The haloperoxidase of the agaric fungus Agrocybe aegerita hydroxylates toluene and naphthalene (2005), FEBS Lett., 579, 6247-6250.
[Ullrich 2008] Ullrich, R.; Dolge, C.; Kluge, M.; Hofrichter, M. Pyridine as novel substrate for regioselective oxygenation with aromatic peroxygenase from Agrocybe aegerita (2008), FEBS Lett., 582, 4100-4106.
[Kinne 2009] Kinne, M.; Poraj-Kobielska, M.; Ralph, S.A.; Ullrich, R.; Hofrichter, M.; Hammel, K.E. Oxidative cleavage of diverse ethers by an extracellular fungal peroxygenase (2009), J. Biol. Chem., 284, 29343-29349.
[Karich 2013] Karich, A.; Kluge, M.; Ullrich, R.; Hofrichter, M. Benzene oxygenation and oxidation by the peroxygenase of Agrocybe aegerita (2013), AMB Express, 3, 5.
[Yarman 2012] Yarman, A.; Groebe, G.; Neumann, B.; Kinne, M.; Gajovic-Eichelmann, N.; Wollenberger, U.; Hofrichter, M.; Ullrich, R.; Scheibner, K.; Scheller, F.W. The aromatic peroxygenase from Marasmius rutola - a new enzyme for biosensor applications (2012), Anal. Bioanal. Chem., 402, 405-412.
[Hayakawa 2014a] Hayakawa, S.; Matsumura, H.; Nakamura, N.; Yohda, M.; Ohno, H. Identification of the rate-limiting step of the peroxygenase reactions catalyzed by the thermophilic cytochrome P450 from Sulfolobus tokodaii strain 7 (2014), FEBS J., 281, 1409-1416.
[Kluge 2013] Kluge, M.; Ullrich, R.; Scheibner, K.; Hofrichter, M. Formation of naphthalene hydrates in the enzymatic conversion of 1,2-dihydronaphthalene by two fungal peroxygenases and subsequent naphthalene formation (2013), J. Mol. Catal. B, 103, 56-60.
[Molina-Espeja 2014] Molina-Espeja, P.; Garcia-Ruiz, E.; Gonzalez-Perez, D.; Ullrich, R.; Hofrichter, M.; Alcalde, M. Directed evolution of unspecific peroxygenase from Agrocybe aegerita (2014), Appl. Environ. Microbiol., 80, 3496-3507 .
[Poraj-Kobielska 2015] Poraj-Kobielska, M.; Peter, S.; Leonhardt, S.; Ullrich, R.; Scheibner, K.; Hofrichter, M. Immobilization of unspecific peroxygenases (EC 1.11.2.1) in PVA/PEG gel and hollow fiber modules (2015), Biochem. Eng. J., 98, 144-150 .
[Kiebist 2015] Kiebist, J.; Holla, W.; Heidrich, J.; Poraj-Kobielska, M.; Sandvoss, M.; Simonis, R.; Groebe, G.; Atzrodt, J.; Hofrichter, M.; Scheibner, K. One-pot synthesis of human metabolites of SAR548304 by fungal peroxygenases (2015), Bioorg. Med. Chem., 23, 4324-4332 .
[Molina-Espeja 2016] Molina-Espeja, P.; Canellas, M.; Plou, F.J.; Hofrichter, M.; Lucas, F.; Guallar, V.; Alcalde, M. Synthesis of 1-naphthol by a natural peroxygenase engineered by directed evolution (2016), ChemBioChem, 17, 341-349 .
[Kiebist 2017] Kiebist, J.; Schmidtke, K.U.; Zimmermann, J.; Kellner, H.; Jehmlich, N.; Ullrich, R.; Zaender, D.; Hofrichter, M.; Scheibner, K. A peroxygenase from Chaetomium globosum catalyzes the selective oxygenation of testosterone (2017), ChemBioChem, 18, 563-569 .
[Hofrichter 2014] Hofrichter, M.; Ullrich, R. Oxidations catalyzed by fungal peroxygenases (2014), Curr. Opin. Chem. Biol., 19, 116-125 .
[Molina-Espeja 2015] Molina-Espeja, P.; Ma, S.; Mate, D.M.; Ludwig, R.; Alcalde, M. Tandem-yeast expression system for engineering and producing unspecific peroxygenase (2015), Enzyme Microb. Technol., 73-74, 29-33 .
[Carro 2015] Carro, J.; Ferreira, P.; Rodriguez, L.; Prieto, A.; Serrano, A.; Balcells, B.; Arda, A.; Jimenez-Barbero, J.; Gutierrez, A.; Ullrich, R.; Hofrichter, M.; Martinez, A.T. 5-hydroxymethylfurfural conversion by fungal aryl-alcohol oxidase and unspecific peroxygenase (2015), FEBS J., 282, 3218-3229 .
[Peter 2014] Peter, S.; Karich, A.; Ullrich, R.; Groebe, G.; Scheibner, K.; Hofrichter, M. Enzymatic one-pot conversion of cyclohexane into cyclohexanone Comparison of four fungal peroxygenases (2014), J. Mol. Catal. B, 103, 47-51 .
[Karich 2016] Karich, A.; Scheibner, K.; Ullrich, R.; Hofrichter, M. Exploring the catalase activity of unspecific peroxygenases and the mechanism of peroxide-dependent heme destruction (2016), J. Mol. Catal. B, 134, 238-246 .
[Wang 2015] Wang, X.; Ullrich, R.; Hofrichter, M.; Groves, J.T. Heme-thiolate ferryl of aromatic peroxygenase is basic and reactive (2015), Proc. Natl. Acad. Sci. USA, 112, 3686-3691 .
[Mate 2017] Mate, D.M.; Palomino, M.A.; Molina-Espeja, P.; Martin-Diaz, J.; Alcalde, M. Modification of the peroxygenative peroxidative activity ratio in the unspecific peroxygenase from Agrocybe aegerita by structure-guided evolution (2017), Protein Eng. Des. Sel., 30, 191-198 .
[Hayakawa 2014b] Hayakawa, S.; Matsumura, H.; Nakamura, N.; Yohda, M.; Ohno, H. Identification of the rate-limiting step of the peroxygenase reactions catalyzed by the thermophilic cytochrome P450 from Sulfolobus tokodaii strain 7 (2014), FEBS J., 281, 1409-1416 .
[Rotilio 2021] Rotilio, L.; Swoboda, A.; Ebner, K.; Rinnofner, C.; Glieder, A.; Kroutil, W.; Mattevi, A. Structural and biochemical studies enlighten the unspecific peroxygenase from Hypoxylon sp. EC38 as an efficient oxidative biocatalyst (2021), ACS Catal., 11, 11511-11525 .
[Knorrscheidt 2021a] Knorrscheidt, A.; Soler, J.; Huenecke, N.; Puellmann, P.; Garcia-Borras, M.; Weissenborn, M.J. Accessing chemo- and regioselective benzylic and aromatic oxidations by protein engineering of an unspecific peroxygenase (2021), ACS Catal., 11, 7327-7338 .
[Gonzalez-Benjumea 2021] Gonzalez-Benjumea, A.; Linde, D.; Carro, J.; Ullrich, R.; Hofrichter, M.; Martinez, A.; Gutierrez, A. Regioselective and stereoselective epoxidation of n-3 and n-6 fatty acids by fungal peroxygenases (2021), Antioxidants (Basel), 10, 1888 .
[Linde 2020] Linde, D.; Olmedo, A.; Gonzalez-Benjumea, A.; Estevez, M.; Renau-Minguez, C.; Carro, J.; Fernandez-Fueyo, E.; Gutierrez, A.; Martinez, A. Two new unspecific peroxygenases from heterologous expression of fungal genes in Escherichia coli (2020), Appl. Environ. Microbiol., 86, e02899-19 .
[de Santos 2021] de Santos, P.; Hoang, M.; Kiebist, J.; Kellner, H.; Ullrich, R.; Scheibner, K.; Hofrichter, M.; Liers, C.; Alcalde, M. Functional expression of two unusual acidic peroxygenases from Candolleomyces aberdarensis in yeasts by adopting evolved secretion mutations (2021), Appl. Environ. Microbiol., 87, 1-14 .
[Martin-Diaz 2021] Martin-Diaz, J.; Molina-Espeja, P.; Hofrichter, M.; Hollmann, F.; Alcalde, M. Directed evolution of unspecific peroxygenase in organic solvents (2021), Biotechnol. Bioeng., 118, 3002-3014 .
[Bormann 2021] Bormann, S.; Hertweck, D.; Schneider, S.; Bloh, J.Z.; Ulber, R.; Spiess, A.C.; Holtmann, D. Modeling and simulation-based design of electroenzymatic batch processes catalyzed by unspecific peroxygenase from A. aegerita (2021), Biotechnol. Bioeng., 118, 7-16 .
[Faiza 2019] Faiza, M.; Huang, S.; Lan, D.; Wang, Y. New insights on unspecific peroxygenases Superfamily reclassification and evolution (2019), BMC Evol. Biol., 19, 76 .
[Knorrscheidt 2021b] Knorrscheidt, A.; Soler, J.; Huenecke, N.; Puellmann, P.; Garcia-Borras, M.; Weissenborn, M. Simultaneous screening of multiple substrates with an unspecific peroxygenase enabled modified alkane and alkene oxyfunctionalisations (2021), Catal. Sci. Technol., 11, 6058-6064 .
[Aranda 2018a] Aranda, C.; Ullrich, R.; Kiebist, J.; Scheibner, K.; Del Rio, J.; Hofrichter, M.; Martinez, A.; Gutierrez, A. Selective synthesis of the resveratrol analogue 4,4'-dihydroxy-trans-stilbene and stilbenoids modification by fungal peroxygenases (2018), Catal. Sci. Technol., 8, 2394-2401 .
[Aranda 2019] Aranda, C.; Municoy, M.; Guallar, V.; Kiebist, J.; Scheibner, K.; Ullrich, R.; Del Rio, J.; Hofrichter, M.; Martinez, A.; Gutierrez, A. Selective synthesis of 4-hydroxyisophorone and 4-ketoisophorone by fungal peroxygenases (2019), Catal. Sci. Technol., 9, 1398-1405 .
[Ullrich 2021] Ullrich, R.; Poraj-Kobielska, M.; Herold-Majumdar, O.; Vind, J.; Hofrichter, M. Synthesis of indigo-dyes from indole derivatives by unspecific peroxygenases and their application for in-situ dyeing (2021), Catalysts, 11, 1495 .
[Aranda 2018b] Aranda, C.; Olmedo, A.; Kiebist, J.; Scheibner, K.; del Rio, J.; Martinez, A.; Gutierrez, A. Selective epoxidation of fatty acids and fatty acid methyl esters by fungal peroxygenases (2018), ChemCatChem, 10, 3964-3968 .
[Puellmann 2021] Puellmann, P.; Knorrscheidt, A.; Muench, J.; Palme, P.; Hoehenwarter, W.; Marillonnet, S.; Alcalde, M.; Westermann, B.; Weissenborn, M. A modular two yeast species secretion system for the production and preparative application of unspecific peroxygenases (2021), Commun. Biol., 4, 562 .
[Kinner 2021] Kinner, A.; Rosenthal, K.; Luetz, S. Identification and expression of new unspecific peroxygenases - Recent advances, challenges and opportunities (2021), Front. Bioeng. Biotechnol., 9, 705630 .
[Lan 2021] Lan, D.; Nie, X.; Ma, Y.; Wang, Y. Recombinant expression and biochemical characterization of unspecific peroxygenase GmaUPOJ (2021), Huanan Ligong Daxue Xuebao, 49, 22-28 .
[Babot 2020] Babot, E.; Aranda, C.; Del Rio, J.; Ullrich, R.; Kiebist, J.; Scheibner, K.; Hofrichter, M.; Martinez, A.; Gutierrez, A. Selective oxygenation of ionones and damascones by fungal peroxygenases (2020), J. Agric. Food Chem., 68, 5375-5383 .
[Mireles 2021] Mireles, R.; Ramirez-Ramirez, J.; Alcalde, M.; Ayala, M. Ether oxidation by an evolved fungal heme-peroxygenase Insights into substrate recognition and reactivity (2021), J. Fungi (Basel), 7, 608.
[Ullrich 2018] Ullrich, R.; Poraj-Kobielska, M.; Scholze, S.; Halbout, C.; Sandvoss, M.; Pecyna, M.J.; Scheibner, K.; Hofrichter, M. Side chain removal from corticosteroids by unspecific peroxygenase (2018), J. Inorg. Biochem., 183, 84-93 .
[Jacob 2021] Jacob, S.; Bormann, S.; Becker, M.; Antelo, L.; Holtmann, D.; Thines, E. Magnaporthe oryzae as an expression host for the production of the unspecific peroxygenase AaeUPO from the basidiomycete Agrocybe aegerita (2021), MicrobiologyOpen, 10, e1229 .